MNXR193008: reaction in the MetaNetX namespace

Reaction: 4-hydroxy-2-pentenal-5-phosphate (MNXM1132292) + a 5'-phospho-[DNA] (MNXM14929) + H(+) (MNXM1) = a 5'-deoxyribose-5-phosphate-[DNA] (MNXM744084)
Mass and charge balanced.
Compounds:
- 4-hydroxy-2-pentenal-5-phosphate (MNXM1132292; metacycM:CPD-22978), C5H7O6P, charge -2, SMILES O=C/C=C/C(O)COP(=O)([O-])[O-]
- a 5'-phospho-[DNA] (MNXM14929; metacycM:5-Phospho-DNA), C5H7O9P2*2, charge -3, SMILES [*]OP(=O)([O-])O[C@H]1C[C@H]([*])O[C@@H]1COP(=O)([O-])[O-]
- H(+) (MNXM1; mnx:PROTON), H, charge 1, SMILES [H+]
- a 5'-deoxyribose-5-phosphate-[DNA] (MNXM744084; metacycM:a-5-deoxyribose-5-phosphate-DNA), C10H15O15P3*2, charge -4, SMILES [*]OP(=O)([O-])O[C@H]1C[C@H]([*])O[C@@H]1COP(=O)([O-])O[C@H]1C[C@H](O)O[C@@H]1COP(=O)([O-])[O-]

The same reaction in each source database:
- MetaCyc RXN-21279: a 5'-deoxyribose-5-phosphate-[DNA] => a 5'-phospho-[DNA] + 4-hydroxy-2-pentenal-5-phosphate + H+
